# Detyrosinated alpha-tubulin
KEGG compound C05234

Properties
- Formula: C2H4NO2R(C2H2NOR)n

Reactions
- ATP + Detyrosinated alpha-tubulin + L-Tyrosine <=> alpha-Tubulin + ADP + Orthophosphate (R04730, EC 6.3.2.25)

Cross-references
- PubChem: 7629
